Organism: Homo sapiens

Regulation collected from pathway and interaction resources:
ATF6 (Cyclic AMP-dependent transcription factor ATF-6 alpha) induces transcription of [this gene product] [TRRUST, DoRothEA confidence D; PMID 16579971]
SREBF2 (Sterol regulatory element-binding protein 2) induces transcription of [this gene product] [ARACNe-GTEx, ENCODE-proximal, TFactS, DoRothEA confidence A; PMID 15760897]
TP73 (Tumor protein p73) regulates transcription of [this gene product] [HTRIdb; PMID 21245298]

Intercellular roles and location: intracellular

Target: STARD4
Identifier: Q96DR4
Protein name: StAR-related lipid transfer protein 4